MNXR129393: L-amino-acid oxidase

Reaction: 5-amino-2-oxopentanoate (MNXM1714) + NH4(+) (MNXM729302) + H2O2 (MNXM732620) = O2 (MNXM735438) + L-ornithine (MNXM741175) + H2O (WATER)
Mass and charge balanced.
EC numbers: 1.4.3.2 (L-amino-acid oxidase)

The same reaction in each source database:
- Rhea 61276: L-ornithine + O2 + H2O = 5-amino-2-oxopentanoate + H2O2 + NH4(+)
- SABIO-RK 10049: H2O + O2 + L-Ornithine = NH3 + H2O2 + 5-Amino-2-oxopentanoate
